Transcription factor: Ctnnb1 (catenin beta 1)
Species: Mus musculus
Database: TRRUST v2
Content: regulatory links found by sentence-based text mining and checked by hand

Activated targets (36):
- Axin2 (axin 2): PMID 11940574, 19795391
- Bcl2l1 (BCL2-like 1): PMID 16339534
- Bglap2 (bone gamma-carboxyglutamate protein 2): PMID 15526274
- Birc5 (baculoviral IAP repeat-containing 5): PMID 16339534, 17005722
- Bmp4 (bone morphogenetic protein 4): PMID 15907834
- Ccn4 (cellular communication network factor 4): PMID 10716946
- Ccnd1 (cyclin D1): PMID 11943708, 14712077, 15327767, 14500370, 15967802
- Ccne1 (cyclin E1): PMID 15327767
- Cdx2 (caudal type homeobox 2): PMID 18655789
- Cyp19a1 (cytochrome P450, family 19, subfamily a, polypeptide 1): PMID 19176883
- Cyp2b10 (cytochrome P450, family 2, subfamily b, polypeptide 10): PMID 15471898
- Fgfbp1 (fibroblast growth factor binding protein 1): PMID 14678957
- Gast (gastrin): PMID 15292219, 16139800
- Gja1 (gap junction protein, alpha 1): PMID 11943708, 19841066
- Glul (glutamate-ammonia ligase): PMID 12447692
- Grem2 (gremlin 2, DAN family BMP antagonist): PMID 17222801
- Lect2 (leukocyte cell-derived chemotaxin 2): PMID 15239100
- Lef1 (lymphoid enhancer binding factor 1): PMID 12095232
- Lhb (luteinizing hormone beta): PMID 17244763
- Mmp13 (matrix metallopeptidase 13): PMID 17971297
- Mmp7 (matrix metallopeptidase 7): PMID 11158322, 11943708, 15817151, 10362259
- Mycn (Mycn proto-oncogene, bHLH transcription factor): PMID 15907834
- Myf5 (myogenic factor 5): PMID 16936075
- Nanog (Nanog homeobox): PMID 17196549
- Nr0b1 (nuclear receptor subfamily 0, group B, member 1): PMID 12554773
- Pitx2 (paired-like homeodomain transcription factor 2): PMID 14636578
- Pml (promyelocytic leukemia): PMID 12384561
- Ppard (peroxisome proliferator activator receptor delta): PMID 11943708
- Ptgs2 (prostaglandin-endoperoxide synthase 2): PMID 15592796, 17945188, 10884377
- Runx2 (runt related transcription factor 2): PMID 16043491
- Slc2a1 (solute carrier family 2 (facilitated glucose transporter), member 1): PMID 19129494
- Tcf4 (transcription factor 4): PMID 10489374, 11943708
- Twist1 (twist basic helix-loop-helix transcription factor 1): PMID 23095887, 12702582
- Vegfa (vascular endothelial growth factor A): PMID 12810642
- Vegfd (vascular endothelial growth factor D): PMID 12920128
- Wnt1 (WNT family member 1): PMID 11262227

Repressed targets (5):
- Ccl7 (C-C motif chemokine ligand 7): PMID 11118053
- E2f1 (E2F transcription factor 1): PMID 19900401
- Foxa2 (forkhead box A2): PMID 16040629
- Ihh (Indian hedgehog): PMID 16818445
- Rapsn (receptor-associated protein of the synapse): PMID 18541538

Targets, direction not stated (21):
- Tbx3 (T-box 3): PMID 17283120
- Atoh1 (atonal bHLH transcription factor 1): PMID 19864427
- Fas (Fas cell surface death receptor): PMID 18453577
- Pdgfra (platelet derived growth factor receptor, alpha polypeptide): PMID 21539829
- Ephb2 (Eph receptor B2): PMID 12408869
- Mitf (melanogenesis associated transcription factor): PMID 19553286
- Casp3 (caspase 3): PMID 26122848
- Isl1 (ISL1 transcription factor, LIM/homeodomain): PMID 17519333
- Cdx1 (caudal type homeobox 1): PMID 12242722, 12446687
- Cdh1 (cadherin 1): PMID 21539829
- Fgf8 (fibroblast growth factor 8): PMID 22902740
- Smc3 (structural maintenance of chromosomes 3): PMID 12651860
- Cdx4 (caudal type homeobox 4): PMID 16309666
- Inha (inhibin alpha): PMID 12732619
- Met (met proto-oncogene, receptor tyrosine kinase): PMID 19118010
- Myc (Myc proto-oncogene, bHLH transcription factor): PMID 14500370, 15576399
- Otx2 (orthodenticle homeobox 2): PMID 19553286
- Neurog1 (neurogenin 1): PMID 15031118
- Foxj1 (forkhead box J1): PMID 18723525
- Bglap (bone gamma carboxyglutamate protein): PMID 19175684
- Wnt4 (WNT family member 4): PMID 22902740
